SBML model, repository farinasm/boolevard: T-LGL Survival Network 2011 (part 2 of 3)

Publication: PMID 22102804

The blood cancer T cell large granular lymphocyte (T-LGL) leukemia is a chronic disease characterized by a clonal proliferation of cytotoxic T cells. As no curative therapy is yet known for this disease, identification of potential therapeutic targets is of immense importance. In this paper, we perform a comprehensive dynamical and structural analysis of a network model of this disease. By employing a network reduction technique, we identify the stationary states (fixed points) of the system, representing normal and diseased (T-LGL) behavior, and analyze their precursor states (basins of attraction) using an asynchronous Boolean dynamic framework. This analysis identifies the T-LGL states of 54 components of the network, out of which 36 (67%) are corroborated by previous experimental evidence and the rest are novel predictions. We further test and validate one of these newly identified states experimentally. Specifically, we verify the prediction that the node SMAD is over-active in leukemic T-LGL by demonstrating the predominant phosphorylation of the SMAD family members Smad2 and Smad3. Our systematic perturbation analysis using dynamical and structural methods leads to the identification of 19 potential therapeutic targets, 68% of which are corroborated by experimental evidence. The novel therapeutic targets provide valuable guidance for wet-bench experiments. In addition, we successfully identify two new candidates for engineering long-lived T cells necessary for the delivery of virus and cancer vaccines. Overall, this study provides a bird's-eye-view of the avenues available for identification of therapeutic targets for similar diseases through perturbation of the underlying signal transduction network.

- IL2RA [cytosol]: symbol S_39; initial 0; levels 0-1. Formation of the interleukin 2 high affinity receptor complex with the interleukin 2 receptor: alpha, beta, gamma
- IAP [cytosol]: symbol S_40; initial 0; levels 0-1. baculoviral IAP repeat-containing 2 (BIRC2) UniProt Accession ID: Q13490 baculoviral IAP repeat-containing 3 (BIRC3) UniProt Accession ID: Q13489 baculoviral IAP repeat-containing 4 (BIRC4)
- IL2 [cytosol]: symbol S_41; initial 0; levels 0-1. Interleukin 2 [Homo sapiens (human)]
- PI3K [cytosol]: symbol S_43; initial 0; levels 0-1. PIK3CA = phosphoinositide-3-kinase, catalytic, alpha polypeptide UniProt ID: P42336
- BclxL [cytosol]: symbol S_44; initial 0; levels 0-1. Bcl-2-like protein 1 (BCL2L1) UniProt Accession ID: Q07817 B-cell CLL/lymphoma2 (BCL2) UniProt Accession ID: P10415
- Cytoskeleton_signaling [cytosol]: symbol S_45; initial 0; levels 0-1. Indication of the cellular activities
- RAS [cytosol]: symbol S_46; initial 0; levels 0-1. Raspberry Ras-like protein 2 (RAS) UniProt ID: P04388 Gene Name: ras
- FasT [cytosol]: symbol S_47; initial 0; levels 0-1. transcript of Fas (TNF receptor superfamily, member 6)
- NFAT [cytosol]: symbol S_48; initial 0; levels 0-1. nuclear factor of activated T-cells, cytoplasmic, calcineurin-dependent (NFAT homolog)
- JAK [cytosol]: symbol S_49; initial 0; levels 0-1. Janus kinase 1 (a protein tyrosine kinase) UniProt AccessionID: P23458 Janus kinase 2 (a protein tyrosine kinase) UniProt AccessionI
- LCK [cytosol]: symbol S_50; initial 0; levels 0-1. lymphocyte specific Src-family protein tyrosine kinase p56lck UniProt ID: P06239 Gene Name: LCK
- IL2RAT [cytosol]: symbol S_51; initial 0; levels 0-1. transcript of interleukin 2 recoptor, alpha
- P2 [cytosol]: symbol S_52; initial 0; levels 0-1. T cell activation signal stimulation
- CREB [cytosol]: symbol S_53; initial 0; levels 0-1. cAMP responsive element binding protein 1 Cyclic AMP-responsive element-binding protein 1 UniProt ID: P16220 Gene Name: CREB1
- FLIP [cytosol]: symbol S_54; initial 0; levels 0-1. FLICE inhibitory protein/ CASP8 and FADD-like apoptosis regulator For more info:
- Proliferation [cytosol]: symbol S_56; initial 0; levels 0-1. Cell Event [1]
- TPL2 [cytosol]: symbol S_57; initial 0; levels 0-1. Mitogen-activated protein kinase kinase kinase 8 [Homo sapiens (human)] UniProt Accession ID: P41279
- TRADD [cytosol]: symbol S_58; initial 0; levels 0-1. TNFRSF1A-associated via death domain [Homo sapiens (human)]
- DISC [cytosol]: symbol S_59; initial 0; levels 0-1. Death inducing signaling complex UniProt AcessionID: O14763 For more info: http://www.ncbi.nlm.nih.gov/mesh/?term=death+inducing+signaling+complex
- PDGFR [cytosol]: symbol S_60; initial 0; levels 0-1. platelet-derived growth factor receptor, alpha polypeptide UniProt AccessionID: P09619

Logical rules
- A20 [cytosol]: level 1 if S_23 = 1 and not (S_4 = 1); otherwise 0
   inputs: Apoptosis [cytosol] (inhibits), NFKB [cytosol] (activates)
   NFKB positively regulates A20 [1, 2]. Apoptosis negatively regulates A20.
- TBET [cytosol]: level 1 if S_49 = 1 and not (S_4 = 1) or S_3 = 1 and not (S_4 = 1); otherwise 0
   inputs: Apoptosis [cytosol] (inhibits), JAK [cytosol] (activates), TBET [cytosol] (activates)
   TBET positively regulates itself [1, 3]. JAK positively regulates TBET [1, 2, 3]. Apoptosis negatively regulates TBET.
- Apoptosis [cytosol]: level 1 if S_8 = 1 or S_4 = 1; otherwise 0
   inputs: Caspase [cytosol] (activates), Apoptosis [cytosol] (activates)
   Apoptosis positively regulates Apoptosis [1, 2]. Caspase positively regulates Apoptosis [1, 2]
- MCL1 [cytosol]: level 1 if S_22 = 1 and S_6 = 1 and S_43 = 1 and S_23 = 1 and not (S_4 = 1 or S_59 = 1); otherwise 0
   inputs: STAT3 [cytosol] (activates), Apoptosis [cytosol] (inhibits), IL2RB [cytosol] (activates), DISC [cytosol] (inhibits), PI3K [cytosol] (activates), NFKB [cytosol] (activates)
   IL2RB, NFKB, PI3K, and STAT3 all in conjunction positively regulates MCL1 [1, 2, 3, 4, 5, 6, 7, 8, 9]. DISC negatively regulates MCL1 [9]. Apoptosis negatively regulates MCL1.
- STAT3 [cytosol]: level 1 if S_49 = 1 and not (S_4 = 1); otherwise 0
   inputs: Apoptosis [cytosol] (inhibits), JAK [cytosol] (activates)
   JAK positively regulates STAT3 [1, 2, 3, 4].Apoptosis negatively regulates STAT3.
- Caspase [cytosol]: level 1 if S_58 = 1 and S_29 = 1 and not (S_40 = 1 or S_4 = 1) or S_26 = 1 and S_29 = 1 and not (S_40 = 1 or S_4 = 1) or S_59 = 1 and not (S_4 = 1); otherwise 0
   inputs: BID [cytosol] (activates), Apoptosis [cytosol] (inhibits), GZMB [cytosol] (activates), DISC [cytosol] (activates), IAP [cytosol] (inhibits), TRADD [cytosol] (activates)
   BID in conjunction with either TRADD or GZMB positively regulates Caspase [1, 2, 6, 7, 8, 9, 10]. DISC positively regulates Caspase [1, 2, 10]. IAP negatively regulates Caspase [1, 3, 4, 5, 10]. Apoptosis negatively regulates Caspase.
- CTLA4 [cytosol]: level 1 if S_18 = 1 and not (S_4 = 1); otherwise 0
   inputs: TCR [cytosol] (activates), Apoptosis [cytosol] (inhibits)
   TCR positively regulates CTLA4. Apoptosis negatively regulates CTLA4 and is dominant to TCR. [1, 2, 3].
- TNF [cytosol]: level 1 if S_23 = 1 and not (S_4 = 1); otherwise 0
   inputs: Apoptosis [cytosol] (inhibits), NFKB [cytosol] (activates)
   NFKB positively regulates TNF [1, 2, 3]. Apoptosis negatively regulates TNF.
- MEK [cytosol]: level 1 if S_46 = 1 and not (S_4 = 1); otherwise 0
   inputs: Apoptosis [cytosol] (inhibits), RAS [cytosol] (activates)
   RAS positively regulates Mek [1, 2].Apoptosis negatively regulates MEK.
- GAP [cytosol]: level 1 if S_46 = 1 and not (S_41 = 1 or S_4 = 1 or S_55 = 1) or S_60 = 1 and S_12 = 1 and not (S_41 = 1 or S_4 = 1 or S_55 = 1); otherwise 0
   inputs: PDGFR [cytosol] (activates), IL15 [extracellular] (inhibits), GAP [cytosol] (activates), Apoptosis [cytosol] (inhibits), IL2 [cytosol] (inhibits), RAS [cytosol] (activates)
   RAS positively regulates GAP [1, 2, 4]. GAP in conjunction with PDGFR positively regulate GAP [1, 3, 4]. Apoptosis negatively regulates GAP [1, 4]. IL15 negatively regulates GAP [1, 4]. IL2 negatively regulates GAP [1, 4].
- S1P [cytosol]: level 1 if S_31 = 1 and not (S_14 = 1 or S_4 = 1); otherwise 0
   inputs: SPHK1 [cytosol] (activates), Ceramide [cytosol] (inhibits), Apoptosis [cytosol] (inhibits)
   SPHK1 positively regulates S1P [1, 2, 3, 5]. Ceramide negatively regulates S1P [1, 4, 5]. Apoptosis negatively regulates S1P.
- Ceramide [cytosol]: level 1 if S_17 = 1 and not (S_13 = 1 or S_4 = 1); otherwise 0
   inputs: S1P [cytosol] (inhibits), Fas [cytosol] (activates), Apoptosis [cytosol] (inhibits)
   Fas positively regulates Ceramide [1, 3]. S1P negatively regulates Ceramide [1, 2, 3].Apoptosis negatively regulates Ceramide [1].
- SMAD [cytosol]: level 1 if S_24 = 1 and not (S_4 = 1); otherwise 0
   inputs: Apoptosis [cytosol] (inhibits), GPCR [cytosol] (activates)
   GPCR positively regulates SMAD [1, 2, 3].
- Fas [cytosol]: level 1 if S_47 = 1 and S_34 = 1 and not (S_4 = 1 or S_21 = 1); otherwise 0
   inputs: FasL [cytosol] (activates), FasT [cytosol] (activates), sFas [cytosol] (inhibits), Apoptosis [cytosol] (inhibits)
   FasT in conjunction with FasL positively regulates FAS [1, 2, 4]. sFAS negatively regulates Fas [1, 3, 4]. Apoptosis negatively regulates Fas.
- TCR [cytosol]: level 1 if S_35 = 1 and not (S_9 = 1 or S_4 = 1); otherwise 0
   inputs: Stimuli [extracellular] (activates), CTLA4 [cytosol] (inhibits), Apoptosis [cytosol] (inhibits)
   Stimuli positively regulates TCR [1, 2, 4]. CTLA4 and Apoptosis negatively regulate TCR [1, 3, 4].
- PLCG1 [cytosol]: level 1 if S_60 = 1 and not (S_4 = 1) or S_20 = 1 and not (S_4 = 1); otherwise 0
   inputs: GRB2 [cytosol] (activates), PDGFR [cytosol] (activates), Apoptosis [cytosol] (inhibits)
   GRB2 positively regulates PLCG1 [1,3]. PDGFR positively regulates PLCG1 [1, 2, 3].Apoptosis negatively regulates PLCG1.
- GRB2 [cytosol]: level 1 if S_38 = 1 and not (S_4 = 1) or S_22 = 1 and not (S_4 = 1); otherwise 0
   inputs: Apoptosis [cytosol] (inhibits), IL2RB [cytosol] (activates), ZAP70 [cytosol] (activates)
   ZAP70 positively regulates Grb2 [1, 3]. IL2RB positively regulates Grb2 [1, 2, 3].Apoptosis negatively regulates Grb2.
- sFas [cytosol]: level 1 if S_47 = 1 and S_13 = 1 and not (S_4 = 1); otherwise 0
   inputs: FasT [cytosol] (activates), S1P [cytosol] (activates), Apoptosis [cytosol] (inhibits)
   FasT in conjunction with S1P positively regulates sFas [1, 2]. Apoptosis negatively regulates sFas.
- IL2RB [cytosol]: level 1 if S_36 = 1 and (S_55 = 1 or S_41 = 1) and not (S_4 = 1); otherwise 0
   inputs: IL15 [extracellular] (activates), IL2RBT [cytosol] (activates), Apoptosis [cytosol] (inhibits), IL2 [cytosol] (activates)
   Il2RBT in conjunction with either IL15 or IL2 positively regulates IL2RB [1, 2, 3, 4, 5].Apoptosis negatively regulates IL2RB.
- NFKB [cytosol]: level 1 if S_57 = 1 and not (S_4 = 1) or S_43 = 1 and not (S_4 = 1) or S_54 = 1 and S_40 = 1 and S_58 = 1 and not (S_4 = 1); otherwise 0
   inputs: Apoptosis [cytosol] (inhibits), FLIP [cytosol] (activates), TPL2 [cytosol] (activates), IAP [cytosol] (activates), PI3K [cytosol] (activates), TRADD [cytosol] (activates)
   PI3K positively regulates NFKB [1, 3]. TPL2 positively regulates NFKB [1, 3]. FLIP in conjunction with TRADD and IAP positively regulates NFKB [1, 2, 3].Apoptosis negatively regulates NFKB.
- GPCR [cytosol]: level 1 if S_13 = 1 and not (S_4 = 1); otherwise 0
   inputs: S1P [cytosol] (activates), Apoptosis [cytosol] (inhibits)
   S1P positively regulates GPCR [1, 2, 3, 4, 5]. Apoptosis negatively regulates GPCR.